MNXR143751: glycoprotein 2-beta-D-xylosyltransferase

Reaction: UDP + a beta-D-GlcNAc-(1->2)-alpha-D-Man-(1->3)-[beta-D-GlcNAc-(1->2)-alpha-D-Man-(1->6)]-[beta-D-Xyl-(1->2)]-beta-D-Man-(1->4)-beta-D-GlcNAc-(1->4)-beta-D-GlcNAc}-N-Asn-[protein] + H(+) = UDP-alpha-D-xylose + N(4)-{beta-D-GlcNAc-(1->2)-alpha-D-Man-(1->3)-[beta-D-GlcNAc-(1->2)-alpha-D-Man-(1->6)]-beta-D-Man-(1->4)-beta-D-GlcNAc-(1->4)-beta-D-GlcNAc}-L-Asn residue
Mass and charge balanced.
Compounds:
- UDP (MNXM1102128; chebi:58223), C9H11N2O12P2, charge -3, SMILES O=C1C=CN([C@@H]2O[C@H](COP(=O)([O-])OP(=O)([O-])[O-])[C@@H](O)[C@H]2O)C(=O)N1
- a beta-D-GlcNAc-(1->2)-alpha-D-Man-(1->3)-[beta-D-GlcNAc-(1->2)-alpha-D-Man-(1->6)]-[beta-D-Xyl-(1->2)]-beta-D-Man-(1->4)-beta-D-GlcNAc-(1->4)-beta-D-GlcNAc}-N-Asn-[protein] (MNXM167869; metacycM:N4-N-ACETYL-BETA-D-GLUCOSAMINYL-X), C59H96N6O41*2, charge 0, SMILES [*]N[C@@H](CC(=O)N[C@@H]1O[C@H](CO)[C@@H](O[C@@H]2O[C@H](CO)[C@@H](O[C@@H]3O[C@H](CO[C@H]4O[C@H](CO)[C@@H](O)[C@H](O)[C@@H]4O[C@H]4O[C@H](CO)[C@@H](O)[C@H](O)[C@H]4NC(C)=O)[C@@H](O)[C@H](O[C@H]4O[C@H](CO)[C@@H](O)[C@H](O)[C@@H]4O[C@@H]4O[C@H](CO)[C@@H](O)[C@H](O)[C@H]4NC(C)=O)[C@@H]3O[C@@H]3OC[C@@H](O)[C@H](O)[C@H]3O)[C@H](O)[C@H]2NC(C)=O)[C@H](O)[C@H]1NC(C)=O)C([*])=O
- H(+) (MNXM1; mnx:PROTON), H, charge 1, SMILES [H+]
- UDP-alpha-D-xylose (MNXM1363954; chebi:57632), C14H20N2O16P2, charge -2, SMILES O=C1C=CN([C@@H]2O[C@H](COP(=O)([O-])OP(=O)([O-])O[C@H]3OC[C@@H](O)[C@H](O)[C@H]3O)[C@@H](O)[C@H]2O)C(=O)N1
- N(4)-{beta-D-GlcNAc-(1->2)-alpha-D-Man-(1->3)-[beta-D-GlcNAc-(1->2)-alpha-D-Man-(1->6)]-beta-D-Man-(1->4)-beta-D-GlcNAc-(1->4)-beta-D-GlcNAc}-L-Asn residue (MNXM728826; chebi:60651), C54H88N6O37*2, charge 0, SMILES [*]N[C@@H](CC(=O)N[C@@H]1O[C@H](CO)[C@@H](O[C@@H]2O[C@H](CO)[C@@H](O[C@@H]3O[C@H](CO[C@H]4O[C@H](CO)[C@@H](O)[C@H](O)[C@@H]4O[C@@H]4O[C@H](CO)[C@@H](O)[C@H](O)[C@H]4NC(C)=O)[C@@H](O)[C@H](O[C@H]4O[C@H](CO)[C@@H](O)[C@H](O)[C@@H]4O[C@@H]4O[C@H](CO)[C@@H](O)[C@H](O)[C@H]4NC(C)=O)[C@@H]3O)[C@H](O)[C@H]2NC(C)=O)[C@H](O)[C@H]1NC(C)=O)C([*])=O
EC numbers: 2.4.2.38 (glycoprotein 2-beta-D-xylosyltransferase)

The same reaction in each source database:
- MetaCyc 2.4.2.38-RXN: UDP-alpha-D-xylose + Man3(GlcNAc)4-[protein] => a beta-D-GlcNAc-(1->2)-alpha-D-Man-(1->3)-[beta-D-GlcNAc-(1->2)-alpha-D-Man-(1->6)]-[beta-D-Xyl-(1->2)]-beta-D-Man-(1->4)-beta-D-GlcNAc-(1->4)-beta-D-GlcNAc}-N-Asn-[protein] + H+ + UDP
- ModelSEED rxn41278: UDP-xylose + 2-2-N-linked-Glycan = UDP + GnGnX-GP
